Dehydroepiandrosterone
Organism: Mus musculus

Receptors in cell-cell communication lists:
Ar (Androgen receptor): listed by MEBOCOST; metabolite nuclear receptor; PMID 21303972, 24861263, 12647261
Esr1 (Estrogen receptor): listed by MEBOCOST; metabolite nuclear receptor
Nr1i2 (Nuclear receptor subfamily 1 group I member 2): listed by MEBOCOST; metabolite nuclear receptor
Ppara (Peroxisome proliferator-activated receptor alpha): listed by MEBOCOST; metabolite nuclear receptor